MIR548I2 (Homo sapiens): relations recorded in Comparative Toxicogenomics Database

MIR548I2 is affected by benzo[a]pyrene [PMID 27901495]; sodium arsenite [PMID 25879800].